Regulatory non-coding RNAs: a new frontier in regulation of plant biology
Regulatory non-coding RNAs: a new frontier in regulation of plant biology. Sailaja Bhogireddy, et al. Funct Integr Genomics. 2021;21(3-4):313-330. PMC8298231, F3

Non-canonical biogenesis of non-coding RNAs. a Non-canonical biogenesis of miRNAs occurs through mirtron-like transcripts which can be spliced and debranched in to pre-miRNA hairpins that bypasses the pri-miRNA step in canonical biogenesis. Debranched mirtron-like transcripts enters canonical miRNA pathway and later cleaved by Dicer like1 (DCL1) and Argonaute 1 (AGO1) proteins. b tRNA-derived non-coding RNAs pathway includes the action of RNases on both precursor tRNAs (pre tRNA) and mature tRNAs that give rise to small RNAs like 3′ U tRFs, 5′ tRFs, and 3′ tRFs. c Small RNA duplexes derived from ribosomal DNA (rDNA) through transcription and subsequent cleavage by DCL1 functions like miRNAs by entering in to AGO pathway. d Small RNAs derived from snoRNAs (sdRNAs) regulate their target transcripts by entering in to DCL1 and AGO1 pathway like miRNAs
